Glycolysis in Mycobacterium sp. (strain KMS)

Class: Carbohydrate degradation

Sub-pathway: D-glyceraldehyde 3-phosphate from glycerone phosphate
Step 1 of 1: Triosephosphate isomerase, gene tpiA (Mkms_2452), UniProt A1UFP1, EC 5.3.1.1
  D-glyceraldehyde 3-phosphate = dihydroxyacetone phosphate [RHEA:18585]
  Location: Cytoplasm
  Function: Involved in the gluconeogenesis. Catalyzes stereospecifically the conversion of dihydroxyacetone phosphate (DHAP) to D-glyceraldehyde-3-phosphate (G3P).
  Evidence for the pathway: by sequence model

Sub-pathway: pyruvate from D-glyceraldehyde 3-phosphate
Step 2 of 5: Phosphoglycerate kinase, gene pgk (Mkms_2451), UniProt A1UFP0, EC 2.7.2.3
  (2R)-3-phosphoglycerate + ATP = (2R)-3-phospho-glyceroyl phosphate + ADP [RHEA:14801]
  Location: Cytoplasm
  Evidence for the pathway: by sequence model
Step 4 of 5: Enolase, gene eno (Mkms_4326), UniProt A1UL09, EC 4.2.1.11
  (2R)-2-phosphoglycerate = phosphoenolpyruvate + H2O [RHEA:10164]
  Cofactors: Mg(2+)
  Location: Cytoplasm. Secreted. Cell surface
  Evidence for the pathway: by sequence model
